ErbB2/ErbB3 signaling events
Signed pathway graph from NCI-PID. Organism: Homo sapiens.

- GTP activates or gives rise to (+) GDP; RAS family/GTP
- RAS family/GDP activates or gives rise to (+) GDP; RAS family/GTP
- ERK1-2 activates or gives rise to (+) ERK1-2-active
- ErbB2/ErbB3/neuregulin 2 suppresses (-) apoptosis (process)
- JNK family activates or gives rise to (+) JNK family-active
- MEK1-2 activates or gives rise to (+) MEK1-2-active
- PI-4-5-P2 activates or gives rise to (+) PI-3-4-5-P3
- RAC1-CDC42/GDP activates or gives rise to (+) RAC1-CDC42/GTP
- SRC activates or gives rise to (+) STAT3
- cAMP activates or gives rise to (+) PRKACA
- AKT1 activates or gives rise to (+) FRAP1; USP8; BAD
- AKT1 suppresses (-) activation of caspase activity (process); apoptosis (process)
- BAD suppresses (-) apoptosis (process)
- USP8 activates or gives rise to (+) RNF41
- RNF41 activates or gives rise to (+) ErbB2/ErbB3/neuregulin 1 beta
- FRAP1 promotes (+) myelination (process)
- ErbB2/ErbB3/neuregulin 1 beta activates or gives rise to (+) MAP2K1; SHP2; MAPK8; Ca2+; ErbB2/ErbB3/neuregulin 1 beta; PRKACA; JAK2; DOCK7; PI3K Class IA family
- ErbB2/ErbB3/neuregulin 1 beta promotes (+) nervous system development (process); heart morphogenesis (process); ubiquitin-dependent protein catabolic process (process); mammary gland morphogenesis (process)
- PI3K Class IA family activates or gives rise to (+) PI-3-4-5-P3
- PI-3-4-5-P3 activates or gives rise to (+) AKT1
- DOCK7 activates or gives rise to (+) RAC1-CDC42/GTP
- RAC1-CDC42/GTP activates or gives rise to (+) JNK family-active
- JNK family-active promotes (+) cell migration (process)
- JAK2 activates or gives rise to (+) STAT3
- STAT3 (dimer) is a complex of STAT3
- STAT3 (dimer) activates or gives rise to (+) STAT3 (dimer)
- PRKACA activates or gives rise to (+) ErbB2/ErbB3/neuregulin 1 beta; NF2
- NF2 promotes (+) cell proliferation (process)
- Ca2+ activates or gives rise to (+) PPP3CB
- PPP3CB activates or gives rise to (+) NFATC4
- NFATC4 activates or gives rise to (+) NFATC4
- NFATC4 promotes (+) myelination (process)
- MAPK8 activates or gives rise to (+) JUN
- ErbB2/ErbB3/neuregulin 1 beta/SHC is a complex of SHC1, ErbB2/ErbB3/neuregulin 1 beta
- ErbB2/ErbB3/neuregulin 1 beta/SHC/GRB2/SOS1 is a complex of SHP2, GRB2/SOS1, ErbB2/ErbB3/neuregulin 1 beta/SHC
- ErbB2/ErbB3/neuregulin 1 beta/SHC/GRB2/SOS1 activates or gives rise to (+) RAS family/GTP
- RAS family/GTP activates or gives rise to (+) RAF1
- RAF1 activates or gives rise to (+) MEK1-2-active
- MEK1-2-active activates or gives rise to (+) ERK1-2-active
- ERK1-2-active activates or gives rise to (+) ERK1-2-active
- ERK1-2-active activates transcription of (+) JUN; FOS; CHRNA1
- ERK1-2-active promotes (+) cell proliferation (process)
- JUN activates transcription of (+) CHRNE
- MAP2K1 activates or gives rise to (+) MAP2K1

Genes (24): AKT1, BAD, CHRNA1, CHRNE, DOCK7, FOS, GRB2, JAK2, JUN, MAP2K1, MAPK8, MTOR, NF2, NFATC4, PPP3CB, PRKACA, PTPN11, RAF1, RNF41, SHC1, SOS1, SRC, STAT3, USP8